Reaction: PMF [side 1] + Glutamyl-Leucine [side 1] = PMF [side 2] + Glutamyl-Leucine [side 2]
Mass and charge balanced. Transport between compartments.
Compounds:
- PMF (MNXM01; mnx:PMF), H, charge 1, SMILES [H+]
- Glutamyl-Leucine (MNXM744717; biggM:gluleu), C11H19N2O5, charge -1, SMILES CC(C)C[C@H](NC(=O)[C@H](N)CCC(=O)[O-])C(=O)O

The same reaction in each source database:
- BiGG: H+ [cytosol] + Glutamyl-Leucine [cytosol] = H+ [extracellular] + Glutamyl-Leucine [extracellular]
- VMH: h [extracellular] + Glutamyl-Leucine [extracellular] => h [cytosol] + Glutamyl-Leucine [cytosol]

Names: Transport of GluLeu, Extracellular

Source identifiers: BiGG GLULEUt, VMH GLULEUt
MetaNetX MNXR157824
